A glycan

## Properties
* Mass: 472.4
* Composition: (Gal)1 (LRha)2

The glycan described above: (Gal)1 (LRha)2
KEGG glycan G09755

## Cross-references
* CCSD
* GlyTouCan: G59542SY
* JCGGDB: JCGG-STR014931
